myristoyl-D-asparaginyl-butan-2-aminyl-malonyl-1-aminocyclopropane-1-carboxyl-[ClbH non-ribosomal peptide synthase] (cpd48696) in ModelSEED biochemistry

formula C43H74N7O14PR2S, charge 0; SMILES *[NH2+][C@@H](COP(=O)([O-])OCC(C)(C)[C@@H](O)C(=O)NCCC(=O)NCCSC(=O)C1(NC(=O)CC(=O)CC[C@H](C)NC(=O)[C@@H](CC(N)=O)NC(=O)CCCCCCCCCCCCC)CC1)C(*)=O

MetaCyc Cyclopropane-ClbH-NRPS

Formed in:
- myristoyl-D-asparaginyl-butan-2-aminyl-malonyl-SAM-[ClbH non-ribosomal peptide synthase] <=> H+ + 5-Methylthioadenosine + myristoyl-D-asparaginyl-butan-2-aminyl-malonyl-1-aminocyclopropane-1-carboxyl-[ClbH non-ribosomal peptide synthase] (rxn57530)
Consumed in:
- H+ + Malonyl-CoA + a holo [ClbI polyketide synthase] + myristoyl-D-asparaginyl-butan-2-aminyl-malonyl-1-aminocyclopropane-1-carboxyl-[ClbH non-ribosomal peptide synthase] <=> CoA + CO2 + a holo [ClbH non-ribosomal peptide synthase] (rxn57810)